iCN718: genome-scale metabolic model of Acinetobacter baumannii AYE
A model in the BiGG Models knowledgebase.

The model has 1015 reactions, 888 metabolites and 709 genes. Metabolites by compartment: cytosol 767, extracellular space 119, periplasm 1, endoplasmic reticulum 1.

Subsystems (reactions, genes):
- Extracellular exchange: 119, 0
- Reactions with no subsystem: 67, 29
- Purine metabolism: 41, 28
- Pyrimidine metabolism: 27, 15
- Phenylalanine, tyrosine and tryptophan biosynthesis: 25, 27
- Glycerophospholipid metabolism: 24, 32
- Glycine, serine and threonine metabolism: 20, 37
- Urea cycle and metabolism of amino groups: 20, 25
- Porphyrin and chlorophyll metabolism: 20, 14
- Pyruvate metabolism: 19, 28
- Histidine metabolism: 18, 28
- Arginine and proline metabolism: 18, 13
- Nicotinate and nicotinamide metabolism: 18, 16
- Glycolysis/ Gluconeogenesis: 17, 30
- Tyrosine metabolism: 17, 40
- Ubiquinone biosynthesis: 16, 8
- Butanoate metabolism: 15, 42
- Valine, leucine and isoleucine biosynthesis: 14, 15
- Purine metabolism (De novo): 14, 15
- Valine, leucine and isoleucine degradation: 14, 28
- Folate biosynthesis: 14, 17
- Nitrogen metabolism: 13, 15
- Lipopolysaccharide biosynthesis: 13, 13
- Cysteine metabolism: 12, 10
- Methionine metabolism: 12, 12
- Pentose phosphate pathway: 11, 11
- Aminosugars metabolism: 11, 9
- TCA cycle: 11, 17
- Propanoate metabolism: 11, 25
- Tryptophan metabolism: 11, 18
- Phenylalanine metabolism: 11, 29
- Vitamin B6 metabolism: 11, 7
- Pantothenate and CoA biosynthesis: 11, 10
- Peptidoglycan biosynthesis: 11, 9
- Lysine biosynthesis: 11, 14
- Biosynthesis of steroids: 10, 7
- Riboflavin metabolism: 10, 8
- Glyoxylate and dicarboxylate metabolism: 9, 10
- Fatty acid metabolism: 9, 15
- One carbon pool by folate: 9, 8
- Thiamine metabolism: 9, 8
- Alanine and aspartate metabolism: 8, 10
- Pyrimidine metabolism (De novo): 8, 7
- Intracellular demand: 8, 0
- Oxidative phosphorylation: 7, 30
- Glycerolipid metabolism: 7, 10
- Glutamate metabolism: 7, 13
- Selenoamino acid metabolism: 7, 8
- Fructose and mannose metabolism: 6, 16
- Sulfur metabolism: 6, 6
- Biotin metabolism: 6, 5
- Nucleotide sugars metabolism: 5, 2
- Glutathione metabolism: 5, 8
- beta-Alanine metabolism: 5, 7
- Lysine degradation: 5, 4
- Fatty acid biosynthesis: 4, 16
- Starch and sucrose metabolism: 3, 2
- ARG transport: 3, 1
- ASN transport: 3, 0
- GLN transport: 3, 0
- GLU transport: 3, 6
- GLY transport: 3, 0
- Aminophosphonate metabolism: 3, 5
- FUM transport: 3, 3
- ALA transport: 3, 1
- PRO transport: 3, 4
- Galactose metabolism: 2, 3
- CYS transport: 2, 0
- HIS transport: 2, 4
- ILE transport: 2, 1
- LEU transport: 2, 1
- D-Alanine metabolism: 2, 3
- D-Glutamine and D-glutamate metabolism: 2, 4
- Biomass and maintenance functions: 2, 0
- SUCC transport: 2, 1
- MAL transport: 2, 2
- MET transport: 2, 6
- PHE transport: 2, 4
- SER transport: 2, 0
- THR transport: 2, 0
- TYR transport: 2, 3
- VAL transport: 2, 1
- ASP transport: 2, 5
- LYS transport: 2, 5
- Transport, Extracellular: 2, 2
- Cyanoamino acid metabolism: 2, 1
- Pentose and glucuronate interconversions: 1, 1
- Inositol metabolism: 1, 2
- DALA transport: 1, 0
- DGLU transport: 1, 0
- Taurine and hypotaurine metabolism: 1, 1
- IMAL transport: 1, 0
- FRU transport: 1, 0
- GLC transport: 1, 0
- GLUC transport: 1, 0
- MLT transport: 1, 0
- MNT transport: 1, 0
- NAGA transport: 1, 0
- SUC transport: 1, 0
- TRE transport: 1, 0
- 2PG transport: 1, 0
- 3PG transport: 1, 0
- CIT transport: 1, 0
- FORMATE transport: 1, 0
- ICIT transport: 1, 0
- GLYCOLATE transport: 1, 0
- AKG transport: 1, 1
- NO3 transport: 1, 4
- PI transport: 1, 1
- SLF transport: 1, 4
- DSER transport: 1, 0
- PTRC transport: 1, 0
- SPRMD transport: 1, 0
- UREA transport: 1, 0
- ADN transport: 1, 0
- CYTD transport: 1, 0
- DA transport: 1, 0
- DC transport: 1, 0
- DG transport: 1, 0
- DT transport: 1, 0
- DU transport: 1, 0
- GSN transport: 1, 0
- URI transport: 1, 0
- ETHA transport: 1, 0
- BZ transport: 1, 0
- TRP transport: 1, 3
- XAN transport: 1, 1
- CHOLINE transport: 1, 4
- URA transport: 1, 3
- CT transport: 1, 2
- ORN transport: 1, 1
- BETAINE transport: 1, 1
- TR transport: 1, 7
- Glycolysis/Gluconeogensis/Butanoate metabolism: 1, 0
- Fatty acid biosynthesis     (pentadecenoic acid; c15:1): 1, 8
- Fatty acid biosynthesis      (hexadecanoic acid; c16:0): 1, 8
- Fatty acid biosynthesis      (hexadecenoic acid; c16:1): 1, 8
- Fatty acid biosynthesis     (heptadecanoic acid; c17:0): 1, 8
- Fatty acid biosynthesis     (heptadecenoic acid; c17:1): 1, 8
- Fatty acid biosynthesis      (octadecanoic acid; c18:0): 1, 8
- Fatty acid biosynthesis      (octadecenoic acid; c18:1): 1, 8
- Fatty acid biosynthesis     (nonadecanoic acid; c19:0): 1, 8
- Fatty acid biosynthesis     (nonadecenoic acid; c19:1): 1, 8
- Intracellular source/sink: 1, 0
- Ascorbate and aldarate metabolism: 1, 4
- Fatty acid metabolism           (decanoic acid; c10:0): 1, 24
- Fatty acid biosynthesis         (undecanoic acid; c11:0): 1, 8
- Fatty acid biosynthesis         (dodecanoic acid; c12:0): 1, 8
- Fatty acid biosynthesis           (tridecanoic acid; c13:0): 1, 8
- Fatty acid biosynthesis       (tetradecanoic acid; c14:0): 1, 8
- Fatty acid metabolism       (hexadecanoic acid; c16:0): 1, 24
- Fatty acid metabolism       (hexadecenoic acid; c16:1): 1, 24
- Fatty acid metabolism           (dodecanoic acid; c12:0): 1, 24
- Coenzymes and prosthetic groups: 1, 3
- Fatty acid biosynthesis     (pentadecanoic acid; c15:0): 1, 8
- Fatty acid biosynthesis             (nonanoic acid; c9:0): 1, 8
- Fatty acid biosynthesis             (decanoic acid; c10:0): 1, 8
- Fatty acid metabolism        (octadecanoic acid; c18:0): 1, 24
- Fatty acid metabolism      (pentadecanoic acid; c15:0): 1, 24
- Fatty acid metabolism       (heptadecanoic acid; c17:0): 1, 24
- Fatty acid metabolism        (tetradecanoic acid; c14:0): 1, 24
- Fatty acid biosynthesis          (eicosanoic acid; c20:0): 1, 8
- Fatty acid metabolism       (heptadecenoic acid; c17:1): 1, 24
- Fatty acid metabolism        (octadecenoic acid; c18:1): 1, 24

Biomass reaction BIOMASS__3: 46 ATP C10H12N5O13P3 + 0.03 Cav c + 0.02 Lipids c + 0.005 Lps c + 0.027 Peptido + 0.04 Phospholipid c + 0.6 protein + 0.19 RNA c => 46 ADP C10H12N5O10P2 + Biomass: total + 46 Phosphate